Ligand: A-119637
Type: synthetic organic

Targets:
α1A-adrenoceptor [ADRA1A] (antagonist; pKi 8.6; human; PMID 11354357)
α1A-adrenoceptor [Adra1a] (antagonist; pKi 8.6; rat; PMID 11354357)
α1B-adrenoceptor [ADRA1B] (antagonist; pKi 8.3; human; PMID 11354357)
α1D-adrenoceptor [ADRA1D] (antagonist; pKi 9.6; human; PMID 11354357)
α1D-adrenoceptor [Adra1d] (antagonist; pKi 9.7; rat; PMID 11354357)